RHEA:86059: 3-O-{beta-D-galactosyl-(1->3)-[N-acetyl-beta-D-glucosaminyl-(1->6)]-N-acetyl-alpha-D-galactosaminyl}-L-seryl-[protein] + UDP-N-acetyl-alpha-D-glucosamine = a 3-O-{alpha-D-GlcNAc-(1->4)-beta-D-Gal-(1->3)-[beta-D-GlcNAc-(1->6)]-alpha-D-GalNAc}-L-seryl-[protein] + UDP + H(+)

Left side:
- 3-O-{beta-D-galactosyl-(1->3)-[N-acetyl-beta-D-glucosaminyl-(1->6)]-N-acetyl-alpha-D-galactosaminyl}-L-seryl-[protein]: GENERIC:14419; reactive part O(3)-{beta-D-galactosyl-(1->3)-[N-acetyl-beta-D-glucosaminyl-(1->6)]-N-acetyl-alpha-D-galactosaminyl}-L-serine residue (CHEBI:139605)
- UDP-N-acetyl-alpha-D-glucosamine [UDP-N-acetyl-α-D-glucosamine(2−)]: CHEBI:57705; formula C17H25N3O17P2, charge -2; SMILES CC(=O)N[C@H]1[C@@H](OP(=O)([O-])OP(=O)([O-])OC[C@H]2O[C@@H](n3ccc(=O)[nH]c3=O)[C@H](O)[C@@H]2O)O[C@H](CO)[C@@H](O)[C@@H]1O
Right side:
- a 3-O-{alpha-D-GlcNAc-(1->4)-beta-D-Gal-(1->3)-[beta-D-GlcNAc-(1->6)]-alpha-D-GalNAc}-L-seryl-[protein]: GENERIC:20709; reactive part a 3-O-{alpha-D-GlcNAc-(1->4)-beta-D-Gal-(1->3)-[beta-D-GlcNAc-(1->6)]-alpha-D-GalNAc}-L-serine residue (CHEBI:235342)
- UDP [UDP(3−)]: CHEBI:58223; formula C9H11N2O12P2, charge -3; SMILES O=c1ccn([C@@H]2O[C@H](COP(=O)([O-])OP(=O)([O-])[O-])[C@@H](O)[C@H]2O)c(=O)[nH]1
- H(+) [hydron]: CHEBI:15378; formula H, charge 1; SMILES [H+]
Reaction SMILES (left to right): *N[C@@H](CO[C@H]1O[C@H](CO[C@]2([H])O[C@H](CO)[C@@H](O)[C@H](O)[C@H]2NC(C)=O)[C@H](O)[C@H](O[C@@H]2O[C@H](CO)[C@H](O)[C@H](O)[C@H]2O)[C@H]1NC(C)=O)C(*)=O.CC(=O)N[C@H]1[C@@H](OP(=O)([O-])OP(=O)([O-])OC[C@H]2O[C@@H](N3C=CC(=O)NC3=O)[C@H](O)[C@@H]2O)O[C@H](CO)[C@@H](O)[C@@H]1O>>*N[C@@H](CO[C@H]1O[C@H](CO[C@@H]2O[C@H](CO)[C@@H](O)[C@H](O)[C@H]2NC(C)=O)[C@H](O)[C@H](O[C@@H]2O[C@H](CO)[C@H](O[C@H]3O[C@H](CO)[C@@H](O)[C@H](O)[C@H]3NC(C)=O)[C@H](O)[C@H]2O)[C@H]1NC(C)=O)C(*)=O.O=C1C=CN([C@@H]2O[C@H](COP(=O)([O-])OP(=O)([O-])[O-])[C@@H](O)[C@H]2O)C(=O)N1.[H+]
Status: approved, chemically balanced.
Specific form of: a beta-D-galactoside + UDP-N-acetyl-alpha-D-glucosamine = an N-acetyl-alpha-D-glucosaminyl-(1->4)-beta-D-galactosyl derivative + UDP + H(+) (RHEA:85983)

Enzymes curated in Swiss-Prot (2 proteins, 2 organisms):
- Homo sapiens (Human): A4GNT, Alpha-1,4-N-acetylglucosaminyltransferase (Q9UNA3; physiological direction left-to-right; experimental; PMID:10430883)
- Mus musculus (Mouse): A4gnt, Alpha-1,4-N-acetylglucosaminyltransferase (Q14BT6; physiological direction left-to-right; experimental; PMID:22307328)

Literature: PMID:10430883, PMID:22307328
